Reaction: potassium chloride (MNXM160410) [side 1] = potassium chloride (MNXM160410) [side 2]
Mass and charge balanced. Transport between compartments.
Compounds:
- potassium chloride (MNXM160410; chebi:32588), ClK, charge 0, SMILES [Cl-].[K+]

The same reaction in each source database:
- ModelSEED: potassium chloride [inside] = potassium chloride [outside]

Names: TrnRxn_cpd27326

Source identifiers: ModelSEED rxn39178
MetaNetX MNXR182783
